POLR3GL: innate immunity interactions
Curated in InnateDB. Organism: Homo sapiens.

- Complex of 13 interactors (physical association). tandem affinity purification, kidney cell line, PMID 19631370